Alectinib Predicted Metabolism Pathway new (PW175965)

Organism: Homo sapiens
Category: Metabolic

Description
Metabolites of Alectinib are predicted with biotransformer.

Proteins
Cytochrome P450 3A4 (CYP3A4, P08684)

Compounds and other labels in the diagram
Liver

References
PMID 35536252